uridylate kinase
KEGG ortholog K09903
Symbol: pyrH
EC: 2.7.4.22

[Reactions catalysed]
  ATP + UMP <=> ADP + UDP (R00158)

[Pathways]
  Pyrimidine metabolism (map00240)
  Metabolic pathways (map01100)
  Nucleotide metabolism (map01232)
  Biosynthesis of cofactors (map01240)

[Modules]
  Pyrimidine ribonucleotide biosynthesis, UMP => UDP/UTP,CDP/CTP (M00052)

[Functional classification]
  Enzymes > 2. Transferases > 2.7  Transferring phosphorus-containing groups > 2.7.4  Phosphotransferases with a phosphate group as acceptor > 2.7.4.22  UMP kinase

[Genes in model organisms]
  Arabidopsis thaliana (thale cress): AT3G18680
  Escherichia coli K-12 MG1655: pyrH
  Bacillus subtilis subsp. subtilis 168: pyrH
  Oryza sativa japonica (Japanese rice): 4324465
  Mycobacterium tuberculosis H37Rv: pyrH
  Pseudomonas aeruginosa PAO1: pyrH
  Synechocystis sp. PCC 6803: pyrH

[Cross-references]
  COG: COG0528
  GO: 0009041

[References]
  Marco-Marin C et al. The crystal structure of Pyrococcus furiosus UMP kinase provides insight into catalysis and regulation in microbial pyrimidine nucleotide biosynthesis. J Mol Biol 352:438-54 (2005) doi:10.1016/j.jmb.2005.07.045
